Category: Bestrophin;Other_transporters
Organism: Homo sapiens
Source: Surfaceome, subclasses

Members (2):
1. BEST2, BEST4